Pathway figure: Metagenomic evidence of a novel family of anammox bacteria in a subsea environment
Paper: Metagenomic evidence of a novel family of anammox bacteria in a subsea environment. Carolina Suarez, et al. Environ Microbiol. 2022 May;24(5):2348-2360. PMC9325076, F3
Text mining of the figure suggests these Homo sapiens genes: TRIM31, HAAO, SARDH, SDHB, SORD, SDS, B3GNT2, NEUROD1, TUBB4B, ETM2, DNAH8

Caption: Summary of metabolic potential identified in the three MAGs. The upper section highlights proteins identified in the novel MAGs involved in the pathway for anaerobic ammonium oxidation, and the bottom section displays proteins involved in the electron transport chain. Solid arrows indicate the flux of substrates, and dashed arrows indicate the flow of electrons. NxrABC, nitrate reductase/nitrite oxidoreductase (EC:1.7.5.1 1.7.99.‐); NirK, NO‐forming nitrite reductase (EC:1.7.2.1); HzsABC, hydrazine synthase (EC:1.7.2.7); HDH, hydrazine dehydrogenase (EC:1.7.2.8); HAO, hydroxylamine oxidoreductase (EC:1.7.2.6); HOX, hydroxylamine oxidase (homologue to kustc1061); NADH‐DH, NADH dehydrogenase nuoA‐N (EC:7.1.1.2); RNF, Rnf complex rnfABCDEG (EC:7.2.1.2); SDH, succinate dehydrogenase (EC:1.3.5.1), R/b‐1‐2: Rieske‐heme b complexes 1 and 2; ETM, electron transfer module.
